MNXR169836: reaction in the MetaNetX namespace

Reaction: reduced [NADPH--hemoprotein reductase] (MNXM1090405) + (5Z,8Z,11Z,14Z)-eicosatetraenoate (MNXM1107770) + O2 (MNXM735438) = oxidized [NADPH--hemoprotein reductase] (MNXM1090406) + 7-hydroxy-(5Z,8Z,11Z,14Z)-eicosatetraenoate (MNXM730653) + H2O (WATER)
Not balanced or not checked.

The same reaction in each source database:
- Rhea 52288: (5Z,8Z,11Z,14Z)-eicosatetraenoate + reduced [NADPH--hemoprotein reductase] + O2 = 7-hydroxy-(5Z,8Z,11Z,14Z)-eicosatetraenoate + oxidized [NADPH--hemoprotein reductase] + H2O + H(+)
